Aspartate carbamoyltransferase (gene PYRB, UniProt C0ME83, HMDBP12493); also called Aspartate transcarbamylase, ATCase

Organism: Streptococcus equi subsp. zooepidemicus H70
EC: 2.1.3.2
Domains: OTCace (PF00185), OTCace_N (PF02729)

Associated metabolites
Carbamoyl

Pathways
Alanine, aspartate and glutamate metabolism (map00250); Biosynthesis of cofactors (map01240); Pyrimidine metabolism (map00240); UMP biosynthesis via de novo pathway

Gene Ontology
Biological process: cellular amino acid metabolic process; 'de novo' pyrimidine nucleobase biosynthetic process; 'de novo' UMP biosynthetic process
Molecular function: amino acid binding; aspartate carbamoyltransferase activity

References
PMID 19325880